RHEA:10284: leucine 2,3-aminomutase

Enzyme classification: EC 5.4.3.7, leucine 2,3-aminomutase
Equation: L-leucine = (3R)-beta-leucine
Left side:
- L-leucine [L-leucine zwitterion]: CHEBI:57427; formula C6H13NO2, charge 0; SMILES CC(C)C[C@H]([NH3+])C(=O)[O-]
Right side:
- (3R)-beta-leucine [(3R)-β-leucine zwitterion]: CHEBI:57428; formula C6H13NO2, charge 0; SMILES CC(C)[C@H]([NH3+])CC(=O)[O-]
Reaction SMILES (left to right): CC(C)C[C@H]([NH3+])C(=O)[O-]>>CC(C)[C@H]([NH3+])CC(=O)[O-]
Status: approved, chemically balanced.
Gene Ontology function: GO:0050047 L-leucine 2,3-aminomutase activity
Cross-references: MetaCyc LEUCINE-23-AMINOMUTASE-RXN; KEGG R01091
Comment: Published in: Freer, I., Pedrocchi-Fantoni, G., Picken, D.J. and Overton, K.H. Stereochemistry of the leucine 2,3-aminomutase from tissue-cultures of Andrographis paniculata. J. Chem. Soc. Chem. Commun. (1981) 80–82. Poston, J.M. Coenzyme B12-dependent enzymes in potatoes: leucine 2,3-aminomutase and methylmalonyl-CoA mutase. Phytochemistry 17 (1976) 401–402.

Literature: PMID:1270414
